# Nitrodan (USAN)
KEGG drug D05185

Properties
Formula: C10H8N4O3S2
Exact mass: 296.0038
Mol weight: 296.33

Efficacy
Anthelmintic

Cross-references
CAS: 962-02-7
PubChem: 47206907
LigandBox: D05185
NIKKAJI: J7.195A
